OR2W1 (olfactory receptor, family 2, subfamily W, member 1)
Signalling relations curated in SPIKE. Organism: Homo sapiens.

- Member of: Olfactory receptors-F2 (family)